Source: MetaCyc pathway diagram

Processes:
1. NAD+ + H2 <=> NADH + H+
   catalysed by: [NiFe]-hydrogenase (soluble) (HoxH, HoxU, HoxF, HoxY) (needs or is activated by a [2Fe-2S] iron-sulfur cluster, a [4Fe-4S] iron-sulfur cluster, Ni2+, FMN, a [3Fe-3S] iron-sulfur cluster) (inhibited by Cu2+, Hg2+, p-chloromercuribenzoate, Na+, Cd2+, sodium chloride); bidirectional hydrogenase (HoxH, HoxE, HoxY, HoxU, HoxF); NADH-dependent hydrogenase (HydA, HydB, HydC, HydD)

The pathway described above is: hydrogen production II

Identifier: PWY-6758
